# Gamma-tubulin ring complex
Organism: Drosophila melanogaster
Complex Portal accession: CPX-2801
Also called: GammaTuRC complex; G-TURC complex; Gamma-tubulin large complex

Required for the nucleation of microtubules, the process in which several tubulin molecules interact to form a microtubule seed. Localised on the centromere.

Properties: Appears to be structured as an open ring with approximately the same diameter as a microtubule. The gamma-TuRC ring correspond to multiple gamma-TuSCs and the cap structure is composed of Grip75, Grip128, and Grip163.

Gene Ontology: gamma-tubulin large complex (GO:0000931); microtubule nucleation (GO:0007020); centrosome (GO:0005813)

Components:
- gammaTub23C (Tubulin gamma-1 chain, UniProt P23257)
- gammaTub37C (Tubulin gamma-2 chain, UniProt P42271)
- Grip71 (UniProt Q9VJ57)
- Grip75 (Gamma-tubulin complex component 4 homolog, UniProt Q9VKU7)
- Grip163 (UniProt Q9VTS3)
- Grip128 (UniProt Q9VXU8)
- Grip84 (Gamma-tubulin complex component 2 homolog, UniProt Q9XYP7)
- Grip91 (Gamma-tubulin complex component 3, UniProt Q9XYP8)

Evidence: biological system reconstruction evidence based on inference from background scientific knowledge used in manual assertion (ECO:0005547)
References: PMID 10037793, PMID 12631720, PMID 18003974